A KEGG ortholog group

## Functional classification
  KEGG Orthology (KO) > Not Included in Pathway or Brite > Unclassified: genetic information processing > Protein processing

Name of this ortholog: putative redox protein
KEGG ortholog K07397
Symbol: yhfA

## Genes in model organisms
  Escherichia coli K-12 MG1655: yhfA
  Pseudomonas aeruginosa PAO1: PA0653, PA1203

## Cross-references
  COG: COG1765

## References
  Bhasin R and Freundlich M. The nucleotide sequence of the Escherichia coli crp divergent RNA and an overlapping ORF. Biochim Biophys Acta 1129:109-11 (1991) PMID:1756168
